Deoxy-MupU-Product (cpd36402) in ModelSEED biochemistry

formula C40H66N3O16PR2S, charge 0; SMILES *[NH2+][C@@H](COP(=O)([O-])OCC(C)(C)[C@@H](O)C(=O)NCCC(=O)NCCSC(=O)CCCCCCCCOC(=O)/C=C(\C)C[C@@H]1OC[C@](O)(C/C=C/[C@@H](C)[C@H](C)O)[C@@H](O)C1=O)C(*)=O

Synonyms: 9-{[(2E)-4-[(2S,4R,5R)-4,5-dihydroxy-5-[(2E,4R,5S)-5-hydroxy-4-methylhex-2-en-1-yl]-3-oxooxan-2-yl]-3-methylbut-2-enoyl]oxy}nonanoyl-[acp]; deoxymupirocin P-[acp]

MetaCyc Deoxy-MupU-Product

Formed in:
- O2 + 2 H+ + 2 Reduced-ferredoxins + Deoxypseudomonic-Acid-B-ACP <=> 2 H2O + 2 Oxidized-ferredoxins + Deoxy-MupU-Product (rxn46813)
Consumed in:
- H2O + Deoxy-MupU-Product <=> H+ + ACP + 9-{[(2E)-4-[(2S,4R,5R)-4,5-dihydroxy-5-[(2E,4R,5S)-5-hydroxy-4-methylhex-2-en-1-yl]-3-oxooxan-2-yl]-3-methylbut-2-enoyl]oxy}nonanoate (rxn43430)